MNXR203772: reaction in the MetaNetX namespace

Reaction: diphosphate + 4'-(2'-deoxycytidylyl)kanamycin A = dCTP + kanamycin A
Mass and charge balanced.
Compounds:
- diphosphate (MNXM11; chebi:33019), HO7P2, charge -3, SMILES [H]OP(=O)([O-])OP(=O)([O-])[O-]
- 4'-(2'-deoxycytidylyl)kanamycin A (MNXM1412694; chebi:233247), C27H51N7O17P, charge 3, SMILES NC1=NC(=O)N([C@H]2C[C@H](O)[C@@H](COP(=O)([O-])O[C@H]3[C@H](O)[C@@H](O)[C@@H](O[C@H]4[C@H](O)[C@@H](O[C@H]5O[C@H](CO)[C@@H](O)[C@H]([NH3+])[C@H]5O)[C@H]([NH3+])C[C@@H]4[NH3+])O[C@@H]3C[NH3+])O2)C=C1
- dCTP (MNXM360; chebi:61481), C9H12N3O13P3, charge -4, SMILES NC1=NC(=O)N([C@H]2C[C@H](O)[C@@H](COP(=O)([O-])OP(=O)([O-])OP(=O)([O-])[O-])O2)C=C1
- kanamycin A (MNXM5195; chebi:58214), C18H40N4O11, charge 4, SMILES [NH3+]C[C@H]1O[C@H](O[C@H]2[C@H](O)[C@@H](O[C@H]3O[C@H](CO)[C@@H](O)[C@H]([NH3+])[C@H]3O)[C@H]([NH3+])C[C@@H]2[NH3+])[C@H](O)[C@@H](O)[C@@H]1O

The same reaction in each source database:
- Rhea 83715: kanamycin A + dCTP = 4'-(2'-deoxycytidylyl)kanamycin A + diphosphate
